her4.1 (ZFIN:ZDB-GENE-980526-521)
Organism: Danio rerio
Type: Gene Ontology causal activity model

Annotated activities:
- her4.1 has double-stranded DNA binding [PMID 15169758]
- her4.1 acts causally upstream of or within peripheral nervous system neuron axonogenesis [PMID 19084503]
- her4.1 acts causally upstream of or within Notch signaling pathway [PMID 15023930]
- her4.1 acts causally upstream of or within somite specification [PMID 15023930]
- her4.1 acts causally upstream of or within anterior/posterior pattern specification [PMID 15023930]